Cfh: innate immunity interactions
Curated in InnateDB. Organism: Mus musculus.

- C3 physically interacts with Cfh (physical interaction). surface plasmon resonance, PMID 16023208